Mutation of charged residues in cofilin leads to azole resistance and induces apoptosis through a mitochondrion-dependent pathway
Identification and Characterization of Key Charged Residues in the Cofilin Protein Involved in Azole Susceptibility, Apoptosis, and Virulence of Aspergillus fumigatus. Zhongyi Lu, et al. Antimicrob Agents Chemother. 2018 May;62(5):e01659-17. PMC5923094, F8

Mutation of charged residues in cofilin leads to azole resistance and induces apoptosis through a mitochondrion-dependent pathway. The mutation of charged residues can lead to ROS accumulation, which induces apoptosis along with the depolarization of Δψm, the release of cytochrome c, the upregulation of metacaspases, and DNA cleavage. Furthermore, some of these mutations triggered fatty acid β-oxidation, which increased ATP and acetyl-CoA concentrations. The extra ATP supplies additional energy to ABC transporters, while excess acetyl-CoA drives overexpression of cyp51A and -B by affecting the ergosterol biosynthetic pathway. Both of these mechanisms reduced susceptibility to azoles.

Candidate Homo sapiens genes, from OCR of the figure and alias matching: DSTN, CFL2, CFL1
